XRN2
Organism: Homo sapiens
Identifier: Q9H0D6
Protein name: 5'-3' exoribonuclease 2

Regulation collected from pathway and interaction resources:
- CDK7 (Cyclin-dependent kinase 7) activates XRN2 [PhosphoSite, SIGNOR, iPTMnet; PMID 26728557]
- CDK9 (Cyclin-dependent kinase 9) activates XRN2 [PhosphoSite, SIGNOR, iPTMnet; PMID 26728557]
- RNF8 (E3 ubiquitin-protein ligase RNF8) activates XRN2 [SIGNOR; PMID 37697435]
- Signalling regulators without a cited paper, each acts on XRN2: MAPK1 [iPTMnet]
- AR (Androgen receptor) regulates transcription of XRN2 [HTRIdb; PMID 20610535]
- FOXP3 (Forkhead box protein P3) regulates transcription of XRN2 [HTRIdb; PMID 20554955]
- hsa-miR-9 targets the mRNA of XRN2 [miRTarBase; PMID 26089393]
- Phosphorylation at Thr439 by CDK7 [PhosphoSite, SIGNOR; PMID 26728557]; CDK9 [PhosphoSite, SIGNOR; PMID 26728557]
- Binding partners, no direction known: CDKN2AIP [HINT, IntAct; PMID 26496610, 33961781, 34591612]; CDKN2AIPNL [HINT, IntAct; PMID 26496610, 26779609, 33961781, 34591612]; COMT [HPRD, SPIKE; PMID 15231747, 16189514]; DISC1 [IntAct, SPIKE; PMID 17043677, 31413325, 17145710]; DXO [HPRD, SPIKE; PMID 15231747, 16189514]; EEF1A1 [HPRD, SPIKE; PMID 15231747, 16189514]; EIF3L [HPRD, SPIKE; PMID 15231747, 16189514]; EIF5A [HPRD, SPIKE; PMID 15231747, 16189514]; EIF6 [HPRD, SPIKE; PMID 15231747, 16189514]; EXOSC10 [HPRD, SPIKE; PMID 15231747, 17145710]; EXOSC8 [HPRD, SPIKE; PMID 15231747, 17145710]; LSM3 [HPRD, SPIKE; PMID 15231747, 16189514]; MOCS3 [HPRD, SPIKE; PMID 15231747, 16189514]; PSMA3 [HPRD, SPIKE; PMID 15231747, 16713569]; TARDBP [HPRD, IntAct, Lit-BM-17, SPIKE; PMID 15231747, 32814053, 20020773, 16189514]; TIPARP [HPRD, SPIKE; PMID 15231747, 17145710]; TOLLIP [HPRD, SPIKE; PMID 15231747, 16713569]

Intercellular roles and location: intracellular